pyrvinium
Mesocricetus auratus, Comparative Toxicogenomics Database, MeSH C024631

Effects on cell and tissue processes:
- pyrvinium results in decreased viral genome replication, in Kidney, Fibroblasts, Cell Line (PMID 30918074)
- pyrvinium results in decreased viral life cycle, in Kidney, Fibroblasts, Cell Line (PMID 30918074)
